2,4,6-trinitrotoluene degradation

Source: MetaCyc pathway diagram

Identifier: PWY-6051

Processes:
1. A(H2) + TNT => H2O + A + 2-methyl-1,5-dinitro-3-nitrosobenzene
2. A(H2) + 2-methyl-1,5-dinitro-3-nitrosobenzene => 2-hydroxylamino-4,6-dinitrotoluene + A
3. H+ + A(H2) + 2-hydroxylamino-4,6-dinitrotoluene => H2O + A + 2-amino-4,6-dinitrotoluene
4. UDP-α-D-glucose + 2-amino-4,6-dinitrotoluene => 2 H+ + UDP + 2-amino-4,6-dinitrotoluene glucoside
   catalysed by: flavonol 3-O-glucosyltransferase; UDP-glucose:flavonol-3-O-glycoside-7-O-glucosyltransferase; UDP-indole-3-butyric acid glucosyltransferase; UDP glucose:dinitrotoluene glycosyltransferase; UDP glucose:cytokinin glycosyltransferase
5. A(H2) + TNT => H2O + A + 4-nitroso-2,6-dinitrotoluene
6. A(H2) + 4-nitroso-2,6-dinitrotoluene => A + 4-hydroxylamino-2,6-dinitrotoluene
7. H+ + A(H2) + 4-hydroxylamino-2,6-dinitrotoluene => 4-amino-2,6-dinitrotoluene + A + H2O
8. UDP-α-D-glucose + 4-amino-2,6-dinitrotoluene => UDP + 4-amino-2,6-dinitrotoluene glucoside + 2 H+
   catalysed by: UDP glucose:dinitrotoluene glycosyltransferase; UDP-glucose:flavonol-3-O-glycoside-7-O-glucosyltransferase; flavonol 3-O-glucosyltransferase; UDP glucose:cytokinin glycosyltransferase; UDP-indole-3-butyric acid glucosyltransferase
9. UDP-α-D-glucose + 4-hydroxylamino-2,6-dinitrotoluene => 4-hydroxylamino-2,6-dinitrotoluene-O-glucoside + H+ + UDP
   catalysed by: UDP glucose:cytokinin glycosyltransferase; flavonol 3-O-glucosyltransferase; UDP-glucose:flavonol-3-O-glycoside-7-O-glucosyltransferase; UDP glucose:dinitrotoluene glycosyltransferase; UDP-indole-3-butyric acid glucosyltransferase
10. UDP-α-D-glucose + 4-hydroxylamino-2,6-dinitrotoluene => H2O + 4-hydroxylamino-2,6-dinitrotoluene 3C-glucoside + UDP
   catalysed by: UDP glucose:cytokinin glycosyltransferase; UDP glucose:dinitrotoluene glycosyltransferase; UDP-indole-3-butyric acid glucosyltransferase; UDP-glucose:flavonol-3-O-glycoside-7-O-glucosyltransferase; flavonol 3-O-glucosyltransferase
11. 2-hydroxylamino-4,6-dinitrotoluene + UDP-α-D-glucose => UDP + 2-hydroxylamino-4,6-dinitrotoluene-C3-glucoside + H+
   catalysed by: UDP-indole-3-butyric acid glucosyltransferase; UDP glucose:dinitrotoluene glycosyltransferase; flavonol 3-O-glucosyltransferase; UDP glucose:cytokinin glycosyltransferase; UDP-glucose:flavonol-3-O-glycoside-7-O-glucosyltransferase
12. UDP-α-D-glucose + 2-hydroxylamino-4,6-dinitrotoluene => 2-hydroxylamino-4,6-dinitrotoluene-O-glucoside + UDP + H+
   catalysed by: UDP glucose:dinitrotoluene glycosyltransferase; UDP-indole-3-butyric acid glucosyltransferase; UDP-glucose:flavonol-3-O-glycoside-7-O-glucosyltransferase; UDP glucose:cytokinin glycosyltransferase
